Ribosomal RNA small subunit methyltransferase G (rsmG, b3740, UniProt P0A6U5); also called 16S rRNA 7-methylguanosine methyltransferase, 16S rRNA m7G methyltransferase, Glucose-inhibited division protein B

Organism: Escherichia coli K-12 MG1655
EC: 2.1.1.170
Location: Cytoplasm (Potential)
General function: Cell wall/membrane/envelope biogenesis
Specific function: Specifically methylates the N7 position of guanosine in position 527 of 16S rRNA

Metabolites
S-Adenosylhomocysteine

Gene Ontology
Component: cell part; cytoplasm; intracellular part
Function: catalytic activity; methyltransferase activity; RNA methyltransferase activity; rRNA methyltransferase activity; transferase activity; transferase activity, transferring one-carbon groups
Process: cellular macromolecule metabolic process; macromolecule metabolic process; metabolic process; ncRNA metabolic process; RNA metabolic process; rRNA metabolic process; rRNA processing

References
PMID 9278503, PMID 7686882, PMID 16738553, PMID 6318052, PMID 17238915, PMID 12001236, PMID 6395859